MNXR156814: Hexadecanoyl-acp exchange

Reaction: Hexadecanoyl-acp (MNXM1093143) [side 1] = Hexadecanoyl-acp (MNXM1093143) [side 2]
Mass and charge balanced. Transport between compartments.
Compounds:
- Hexadecanoyl-acp (MNXM1093143; biggM:hedACP)

The same reaction in each source database:
- BiGG EX_hedACP_e (Hexadecanoyl-acp exchange): Hexadecanoyl-acp [model boundary] = Hexadecanoyl-acp [extracellular]
